Importance of mesenchymal stem cells (MSC) in the bone-formation mechanism
Nrf2 Activation as a Therapeutic Target for Flavonoids in Aging-Related Osteoporosis. Samia S. Messeha, et al. Nutrients. 2025 Jan;17(2). PMC11767473, F1

The importance of mesenchymal stem cells (MSC) in the bone-formation mechanism. The figure showed the dual role of Runx2 during bone formation. This protein and Runx1 and their co-factor Cbfβ allow osteoblast differentiation. Meanwhile, Runx2 hinders the mechanism mediating osteoclast differentiation. SIRT1 and FOXO1 are crucial proteins for enhancing Runx2 expression. Various protein codings are also involved in the different stages of differentiation as follows: Osterix and β-catenin during early osteoblast formation, SATB2, and ATF4 during osteoblast maturation. In contrast, SATB2 attenuates Hoxa2 activation in the initial stage of osteoblast formation. Osteoblasts’ and osteoclasts’ interaction is vital. Meanwhile, the RANKL signaling pathway activates osteoclast differentiation, and OPG inhibits this process. In parallel, osteoclasts can also trigger osteoblast differentiation via Wnt10b, BMP6. Runx1; Runt-related 1, Runx2; Runt-related 2, Cbfβ; Core-Binding Factor Subunit Beta, Sirtuin 1; FOXO1; Forkhead Box O1, SATB2; SATB Homeobox 2, ATF4; Activating Transcription Factor 4, Hoxa2; Homeobox A2, RANKL; Receptor Activator Of Nuclear Factor Kappa-B Ligand, OPG; Osteoprotegerin, Wnt10b; Wnt Family Member 10B, BMP6; Bone Morphogenetic Protein 6. ; inhibition

Possible Homo sapiens genes, matched automatically to the figure's text: RUNX1, MSC, STAB2, HOXA2, SIRT1, FOXO1, RUNX2, ATF4, BMP6, WNT10B
